Cacna2d2 (MGI:MGI:1929813)
Organism: Mus musculus
Type: Gene Ontology causal activity model

Annotated activities:
- Cacna2d2 acts causally upstream of or within neuromuscular junction development [mutant phenotype: PMID 17320843]
- Cacna2d2 acts causally upstream of or within muscle cell development [mutant phenotype: PMID 17320843]
- Cacna2d2 acts causally upstream of or within calcium ion transport [curator inference: PMID 11487633]
- Cacna2d2 acts causally upstream of or within rhythmic synaptic transmission [mutant phenotype: PMID 16474392]
- Cacna2d2 acts causally upstream of or within positive regulation of organ growth [mutant phenotype: PMID 9349522]
- Cacna2d2 acts causally upstream of or within regulation of multicellular organism growth [mutant phenotype: PMID 17320843]
- Cacna2d2 has voltage-gated calcium channel activity [direct assay: PMID 11487633]
Other statements:
- Cacna2d2 (part of voltage-gated calcium channel complex) [direct assay: PMID 11487633]